Alcaftadine H1-Antihistamine Action
Source: PathBank, through Pathway Commons. Organism: Homo sapiens.
Genes (8): GNAQ, GNB1, GNG2, HRH1, ITPR1, NFKB1, PLCB1, PRKCB
Small molecules (5): 1,2-diacyl-sn-glycerol; 1-phosphatidyl-1D-myo-inositol 4,5-bisphosphate; 1D-myo-inositol 1,4,5-trisphosphate; calcium(2+); histamine
Pathway Commons derived these pairs by rule from the database's reactions. Any PMIDs belong to those reactions, and may not test the pair.

Network:
histamine affects HRH1 [PMID 2419744, 11238657, 12147327, 16354729, 18360087, 23333628].
1-phosphatidyl-1D-myo-inositol 4,5-bisphosphate is consumed under control of PLCB1 [PMID 11672421, 11752597, 15219998, 15343367, 17376402].
1-phosphatidyl-1D-myo-inositol 4,5-bisphosphate is used to produce 1D-myo-inositol 1,4,5-trisphosphate [PMID 7486687, 10579907, 11399424, 11672421, 11752597, 13678960 and 5 more]; 1,2-diacyl-sn-glycerol.
PLCB1 controls production of 1D-myo-inositol 1,4,5-trisphosphate [PMID 1319997, 1328213, 1708307, 2558572, 3144974, 7683662 and 35 more]; 1,2-diacyl-sn-glycerol [PMID 1333955, 1374290, 1376928, 1599430, 1644792, 1705565 and 20 more].
ITPR1 controls transport of the chemical calcium(2+) [PMID 1693919, 11413485, 12471263, 15545263, 16920709, 17429043 and 5 more].
Found in complexes with one another: GNAQ, GNB1, GNG2, HRH1 [PMID 7972043, 9238069, 10518015, 15004227, 15782186, 16099817 and 3 more].
GNAQ interacts with PLCB1 [PMID 11753430, 12193606, 16754659].
NFKB1 interacts with PRKCB.